gamma-sitosterol
Mus musculus, Comparative Toxicogenomics Database, MeSH C025473

Gamma-sitosterol results in increased expression of mRNA:
- Abcb11, Abcc2 (PMID 39947414)

Gamma-sitosterol results in decreased expression of mRNA:
- Slc10a1 (PMID 39947414)

Gamma-sitosterol results in increased expression of protein:
- Slc10a1 (PMID 39947414)

Interactions in context:
- [1-Naphthylisothiocyanate co-treated with gamma-sitosterol] results in increased expression of ABCB11 mRNA (PMID 39947414)
- [1-Naphthylisothiocyanate co-treated with gamma-sitosterol] results in increased expression of ABCB11 protein (PMID 39947414)
- gamma-sitosterol promotes the reaction [1-Naphthylisothiocyanate results in increased expression of ABCB11 mRNA] (PMID 39947414)
- NR1H4 protein affects the reaction [gamma-sitosterol promotes the reaction [1-Naphthylisothiocyanate results in increased expression of ABCB11 mRNA]] (PMID 39947414)
- pregna-4,17-diene-3,16-dione inhibits the reaction [[1-Naphthylisothiocyanate co-treated with gamma-sitosterol] results in increased expression of ABCB11 mRNA] (PMID 39947414)
- [1-Naphthylisothiocyanate co-treated with gamma-sitosterol] results in increased expression of ABCC2 mRNA (PMID 39947414)
- gamma-sitosterol inhibits the reaction [1-Naphthylisothiocyanate results in decreased expression of ABCC2 protein] (PMID 39947414)
- gamma-sitosterol promotes the reaction [1-Naphthylisothiocyanate results in increased expression of ABCC2 mRNA] (PMID 39947414)
- NR1H4 protein affects the reaction [gamma-sitosterol promotes the reaction [1-Naphthylisothiocyanate results in increased expression of ABCC2 mRNA]] (PMID 39947414)
- pregna-4,17-diene-3,16-dione inhibits the reaction [[1-Naphthylisothiocyanate co-treated with gamma-sitosterol] results in increased expression of ABCC2 mRNA] (PMID 39947414)
- gamma-sitosterol promotes the reaction [1-Naphthylisothiocyanate results in decreased expression of CYP7A1 mRNA] (PMID 39947414)
- gamma-sitosterol promotes the reaction [1-Naphthylisothiocyanate results in decreased expression of CYP8B1 mRNA] (PMID 39947414)
- gamma-sitosterol inhibits the reaction [1-Naphthylisothiocyanate results in increased expression of GPT protein] (PMID 39947414)
- NR1H4 protein affects the reaction [gamma-sitosterol inhibits the reaction [1-Naphthylisothiocyanate results in increased expression of GPT protein]] (PMID 39947414)
- pregna-4,17-diene-3,16-dione inhibits the reaction [gamma-sitosterol inhibits the reaction [1-Naphthylisothiocyanate results in increased expression of GPT protein]] (PMID 39947414)
- gamma-sitosterol inhibits the reaction [1-Naphthylisothiocyanate results in increased expression of IL1B mRNA] (PMID 39947414)
- gamma-sitosterol inhibits the reaction [1-Naphthylisothiocyanate results in increased expression of IL6 mRNA] (PMID 39947414)
- [gamma-sitosterol co-treated with 1-Naphthylisothiocyanate] results in increased expression of NR1H4 mRNA (PMID 39947414)
- NR1H4 protein affects the reaction [gamma-sitosterol promotes the reaction [1-Naphthylisothiocyanate results in decreased expression of SLC10A1 mRNA]] (PMID 39947414)
- pregna-4,17-diene-3,16-dione inhibits the reaction [[gamma-sitosterol co-treated with 1-Naphthylisothiocyanate] results in increased expression of NR1H4 mRNA] (PMID 39947414)
- [1-Naphthylisothiocyanate co-treated with gamma-sitosterol] results in decreased expression of SLC10A1 mRNA (PMID 39947414)
- 1-Naphthylisothiocyanate inhibits the reaction [gamma-sitosterol results in increased expression of SLC10A1 protein] (PMID 39947414)
- gamma-sitosterol promotes the reaction [1-Naphthylisothiocyanate results in decreased expression of SLC10A1 mRNA] (PMID 39947414)
- pregna-4,17-diene-3,16-dione inhibits the reaction [[1-Naphthylisothiocyanate co-treated with gamma-sitosterol] results in decreased expression of SLC10A1 mRNA] (PMID 39947414)
- gamma-sitosterol promotes the reaction [1-Naphthylisothiocyanate results in increased expression of SULT2A1 mRNA] (PMID 39947414)
- gamma-sitosterol inhibits the reaction [1-Naphthylisothiocyanate results in increased expression of TNF mRNA] (PMID 39947414)

Effects on cell and tissue processes:
- gamma-sitosterol inhibits the reaction [[1-Naphthylisothiocyanate affects bile acid metabolic process] which results in increased abundance of Bile Acids and Salts], in Liver (PMID 39947414)
- gamma-sitosterol inhibits the reaction [[1-Naphthylisothiocyanate affects bile acid metabolic process] which results in increased abundance of Bile Acids and Salts], in Serum (PMID 39947414)
- gamma-sitosterol inhibits the reaction [1-Naphthylisothiocyanate results in decreased cellular metabolic process], in Hepatocytes, Cell Line, Transformed (PMID 39947414)
- NR1H4 protein affects the reaction [gamma-sitosterol inhibits the reaction [1-Naphthylisothiocyanate results in decreased cellular metabolic process]], in Hepatocytes, Cell Line, Transformed (PMID 39947414)
- gamma-sitosterol inhibits the reaction [1-Naphthylisothiocyanate results in increased leukocyte migration involved in inflammatory response], in Liver (PMID 39947414)
- gamma-sitosterol inhibits the reaction [1-Naphthylisothiocyanate results in increased necrotic cell death], in Hepatocytes (PMID 39947414)
- pregna-4,17-diene-3,16-dione inhibits the reaction [gamma-sitosterol inhibits the reaction [1-Naphthylisothiocyanate results in increased necrotic cell death]], in Hepatocytes (PMID 39947414)
